sodium arsenite
Salmo salar, Comparative Toxicogenomics Database, MeSH C017947

Sodium arsenite results in increased activity of protein:
- MAP2K6, MKK6A, MKK6C (PMID 18754769)

Interactions in context:
- sodium arsenite promotes the reaction [MAP2K6 protein results in increased phosphorylation of and results in increased activity of P38A protein] (PMID 18754769)
- sodium arsenite promotes the reaction [MKK6A protein results in increased phosphorylation of and results in increased activity of P38A protein] (PMID 18754769)
- sodium arsenite promotes the reaction [MKK6C protein results in increased phosphorylation of and results in increased activity of P38A protein] (PMID 18754769)

Effects on cell and tissue processes:
- sodium arsenite promotes the reaction [MAP2K6 protein affects regulation of MAPK cascade], in Embryonic Structures, Cell Line (PMID 18754769)
- sodium arsenite promotes the reaction [MKK6A protein affects regulation of MAPK cascade], in Embryonic Structures, Cell Line (PMID 18754769)
- sodium arsenite promotes the reaction [MKK6C protein affects regulation of MAPK cascade], in Embryonic Structures, Cell Line (PMID 18754769)
